Text mining of the figure suggests these Homo sapiens genes: CDK2, CCND1, CDK6, CDK4, XIAP
Text mining of the figure suggests these Mus musculus genes: Cdk2, Ccnd1, Cdk6, Cdk4, Xiap

Caption: Potential anticancer mechanism of HF for HCC. A, Schematic showing the anticancer mechanism for hinokiflavone in hepatocellular carcinoma (HCC) cells. Hinokiflavone (HF) suppressed cell proliferation by G0/G1 cell cycle arrest through up‐regulating the expression level of p53, p‐p53 ser15 and p21Cip1 proteins and decreasing the activation of G0/G1 phase‐related cell cycle regulatory proteins. B, HF triggered the increased production of mitochondrial reactive oxygen species (mtROS), which activated c‐Jun N‐terminal kinase (JNK) pathway, and subsequently attenuated the decrease of ratio of Bcl/Bax protein expression, further contributing to the caspase‐dependent mitochondrial apoptosis. C, HF significantly inhibited the activation of nuclear factor kappa B (NF‐κB) signalling, which contributed to caspase‐dependent apoptosis through suppressing the expression of NF‐κB target anti‐apoptotic genes, including cellular inhibitor of apoptosis 1 and 2 (cIAP1/2), X‐linked inhibitor of apoptosis (XIAP) and cellular FLICE‐inhibitory protein (c‐FLIP)
Paper: Hinokiflavone induces apoptosis via activating mitochondrial ROS/JNK/caspase pathway and inhibiting NF‐κB activity in hepatocellular carcinoma. Wan Mu, et al. J Cell Mol Med. 2020 Jul;24(14):8151-8165. PMC7348176, F7
Pathway figure: Anticancer mechanism of HF for HCC
